Data on one enzyme class from the literature (BRENDA)
Reaction: dTDP-6-deoxy-beta-L-talose = dTDP-beta-L-rhamnose
Natural substrates and products in Burkholderia thailandensis: dTDP-6-deoxy-beta-L-talose <=> dTDP-beta-L-rhamnose [Yoo 2011]
Substrates and products in Burkholderia thailandensis: dTDP-6-deoxy-beta-L-talose <=> dTDP-beta-L-rhamnose (the equilibrium of WibBBth catalysis favors dTDP-beta-L-rhamnose formation) [Yoo 2011]
KM in Burkholderia thailandensis: 0.0247 mM for dTDP-6-deoxy-beta-L-talose (pH 8.2, temperature not specified in the publication) [Yoo 2011]
kcat in Burkholderia thailandensis: 0.9 s-1 for dTDP-6-deoxy-beta-L-talose (pH 8.2, temperature not specified in the publication) [Yoo 2011]
kcat/KM in Burkholderia thailandensis: 36.4 mM-1 s-1 for dTDP-6-deoxy-beta-L-talose (pH 8.2, temperature not specified in the publication) [Yoo 2011]
pH optimum in Burkholderia thailandensis: 7.8-8.4 (in phosphate buffer) [Yoo 2011]
Cloning in Burkholderia thailandensis: gene BTH_I1476, DNA and amino acid sequence determination and analysis [Yoo 2011]

Enzyme: EC 5.1.3.25: dTDP-L-rhamnose 4-epimerase.
Class: Isomerases > Racemases and epimerases > Acting on carbohydrates and derivatives
Synonyms: dTDP-4-L-rhamnose 4-epimerase, dTDP-6-deoxysugar 4-epimerase, dTDP-L-rhamnose 4-epimerase, dTDP-Rha 4-epimerase, wbiB
Protein in Burkholderia thailandensis: wbiB (Q2SYH7) (gene BTH_I1476) [Yoo 2011]
Names used in Burkholderia thailandensis: dTDP-6-deoxysugar 4-epimerase [Yoo 2011]; dTDP-L-rhamnose 4-epimerase [Yoo 2011]; dTDP-Rha 4-epimerase [Yoo 2011]; wbiB [Yoo 2011]

References:
[Yoo 2011] Yoo, H.G.; Kwon, S.Y.; Karki, S.; Kwon, H.J. A new route to dTDP-6-deoxy-L-talose and dTDP-L-rhamnose: dTDP-L-rhamnose 4-epimerase in Burkholderia thailandensis (2011), Bioorg. Med. Chem. Lett., 21, 3914-3917.